Regulon: Zur regulon
Organism: Mycobacterium vanbaalenii PYR-1
Source: RegPrecise 3
Regulator type: Transcription factor
Regulation mode: repressor
Size: 18 genes in 9 operons
Method: comparative genomics reconstruction; positions are relative to the first gene's start codon
Biological process: Zinc homeostasis
Effector: Zinc ion, (Zn2+)
Regulator family: FUR
Regulator locus tag: Mvan_3820
Regulog: Zur - Mycobacteriaceae

Regulated operons:
- yciC2. Sites: CAACGATAACCGTTTTCATTA at -64 (score 5.2); TATTGAAAATGATTATCATTA at -8 (score 6.3). Genes: yciC2 (Mvan_5321): Putative metal chaperone, involved in Zn homeostasis, GTPase of COG0523 family.
- znr-zur. Site: TAATGAAAACGGTTTCCAGTA at -2 (score 5.9). Genes: znr (Mvan_3819): Zinc homeostasis transcriptional regulator Znr, ArsR family; zur (Mvan_3820): Zinc homeostasis transcriptional regulator Zur, Fur family.
- znuB2-znuA2-Mflv_3560. Site: TATTGAAAATGATTGTCATTA at -39 (score 6.4). Genes: znuB2 (Mvan_5325): Zinc ABC transporter, inner membrane permease protein ZnuB; znuA2 (Mvan_5324): Zinc ABC transporter, periplasmic-binding protein ZnuA; Mflv_3560 (Mvan_5323): putative secreted protein.
- znuA-znuC-znuB. Sites: TAATGATAATCATTTTCAATA at -81 (score 6.3); TAATGAAAACGGTTATCGTTG at -25 (score 5.2). Genes: znuA (Mvan_5320): Zinc ABC transporter, periplasmic-binding protein ZnuA; znuC (Mvan_5319): Zinc ABC transporter, ATP-binding protein ZnuC; znuB (Mvan_5318): Zinc ABC transporter, inner membrane permease protein ZnuB.
- rpmB1-rpmG1-rpsN2-rpsR1. Sites: TAATGGGAATGATTTCCAATA at -88 (score 5.8); TGTCGAAAACGATTTCCAATA at -33 (score 5.5). Genes: rpmB1 (Mvan_5489): 50S ribosomal protein L28; rpmG1 (Mvan_5490): 50S ribosomal protein L33; rpsN2 (Mvan_5491): SSU ribosomal protein S14p; rpsR1 (Mvan_5492): 30S ribosomal protein S18.
- yciC3. Sites: TATTGGAAATCGTTTTCGACA at -90 (score 5.5); TATTGGAAATCATTCCCATTA at -35 (score 5.8). Genes: yciC3 (Mvan_5488): Putative metal chaperone, involved in Zn homeostasis, GTPase of COG0523 family.
- rpmE2. Site: TAATGGAAATGGTTTTCAATA at -40 (score 6.2). Genes: rpmE2 (Mvan_5333): 50S ribosomal protein L31.
- znuC2-lamB. Site: TAATGACAATCATTTTCAATA at -2 (score 6.4). Genes: znuC2 (Mvan_5326): Zinc ABC transporter, ATP-binding protein ZnuC; lamB (Mvan_5327): Conserved hypothetical protein (LamB/YcsF).
- yciC. Site: TAATGGAAATGATTTTCGTTA at -31 (score 5.9). Genes: yciC (Mvan_5332): Putative metal chaperone, involved in Zn homeostasis, GTPase of COG0523 family.
